Tobacco Smoke Pollution (part 1 of 9)
Homo sapiens, Comparative Toxicogenomics Database, MeSH D014028

Tobacco Smoke Pollution results in decreased expression of mRNA:
- AADACL2, AADAT, AARS2, AARSD1, AASDH, AASS, AATBC, ABCA10, ABCA11P, ABCA13, ABCA2, ABCA5, ABCA7, ABCA9, ABCC10, ABCC5, ABCC6P2, ABCC9, ABCD2, ABCD4, ABHD10, ABHD12B, ABHD14A, ABHD15, ABHD18, ABO, ABRAXAS1, ACAD10, ACADL, ACADM, ACADS, ACAP1, ACAP3, ACAT1, ACBD7, ACE, ACKR4, ACOT11, ACOT4, ACOX2, ACP6, ACP7, ACRBP, ACSBG1, ACSF2, ACSF3, ACSM3, ACSS3, ACTR3C, ACTR5, ACVR2B, ACVRL1, ADA2, ADAD2, ADAM11, ADAMTS12, ADAMTS13, ADAMTS14, ADAMTS15, ADAMTS3, ADAMTS4, ADAMTS8, ADAMTSL1, ADAMTSL2, ADAMTSL3, ADARB2, ADCK1, ADCK5, ADCY10P1, ADCY2, ADCY6, ADD3-AS1, ADGB, ADGRA1, ADGRB1, ADGRB2, ADGRD1, ADGRF2P, ADGRL3, ADH1A, ADH6, ADHFE1, ADISSP, ADPRH, ADPRS, ADRA2A, ADRB1, ADTRP, AFDN, AFF2, AFMID, AGAP3, AGAP4, AGAP6, AGBL2, AGBL3, AGER, AGO4, AGRN, AHI1, AHI1-DT, AHSA2P, AJM1, AK3, AK7, AK8, AK9, AKAP14, AKAP6, AKAP9, AKIP1, AKNA, ALAD, ALDH1A1, ALDH3B2, ALDH5A1, ALDH6A1, ALG10, ALG14, ALG1L1P, ALG1L9P, ALG6, ALG9, ALKBH4, ALKBH8, ALOX12P2, ALOX15, ALS2CL, AMIGO1, AMIGO2, AMOT, AMPH, AMT, AMY2B, ANAPC4, ANG, ANGEL1, ANGPT1, ANGPTL1, ANGPTL8, ANK2, ANKDD1A, ANKFN1, ANKFY1, ANKK1, ANKMY1, ANKRD1, ANKRD13B, ANKRD18A, ANKRD18B (PMID 33660061)
- ANKRD20A11P, ANKRD23, ANKRD24, ANKRD26, ANKRD35, ANKRD36, ANKRD36BP2, ANKRD37, ANKRD39, ANKRD44, ANKRD44-AS1, ANKRD45, ANKRD53, ANKRD54, ANKRD6, ANKRD65, ANKRD66, ANKS1B, ANKS3, ANKS6, ANKUB1, ANLN, ANO3, ANO9, ANOS1, ANTKMT, ANXA13, AP1G2, APBA1, APBB1, APCDD1, APELA, APOBEC3B, APOBEC3D, APOBEC4, APOL3, APPL2, AQP10, AQP2, AQP5-AS1, AQP7, ARAP1, ARAP3, ARB2A, ARHGAP11A, ARHGAP22, ARHGAP24, ARHGAP28, ARHGAP31, ARHGAP33, ARHGAP39, ARHGAP4, ARHGAP6, ARHGAP8, ARHGEF11, ARHGEF17, ARHGEF19, ARHGEF33, ARHGEF38, ARHGEF38-IT1, ARHGEF6, ARK2C, ARL10, ARL11, ARL13A, ARL17A, ARL3, ARL6, ARL6IP5, ARL9, ARMC2, ARMC3, ARMC6, ARMC9, ARMCX1, ARMCX4, ARMH1, ARMH4, ARNT2, ARPIN, ARR3, ARRB1, ARRDC2, ARSG, ARSJ, ARX, AS3MT, ASB13, ASB14, ASB16, ASB16-AS1, ASB4, ASB9, ASCL1, ASCL2, ASCL3, ASF1B, ASIC1, ASIC3, ASPA, ASPG, ASPRV1, ASTL, ASTN2, ASXL3, ATAD3C, ATAD5, ATF7IP2, ATG9B, ATP10A, ATP12A, ATP13A4, ATP1A1-AS1, ATP23, ATP2A1, ATP2A3, ATP2B3, ATP2C2, ATP2C2-AS1, ATP5IF1, ATP6AP1-DT, ATP6V0D1-DT, ATP6V1B1, ATP6V1C2, ATP7B, ATP8B2, ATP8B4, ATXN7L2, AUNIP, AURKB, AURKC, AVIL, AXDND1, AZGP1, AZU1, B3GALNT1, B3GAT2, B4GALNT4, B4GALT7, B4GAT1, B9D1, B9D2, BAALC, BACE1, BAIAP2L2, BAIAP3, BANF1, BARX2, BATF2, BBOF1 (PMID 33660061)
- BBS4, BBS5, BBS7, BCAM, BCAS1, BCAS3, BCAT2, BCL11A, BCL11B, BCL2, BCL2L12, BCL2L14, BCL6, BCO1, BCO2, BCOR, BCYRN1, BDH1, BEGAIN, BEND3, BEND5, BEST4, BFSP1, BGN, BHLHE41, BICC1, BICDL2, BICRAL, BIN2, BIVM, BLMH, BLNK, BMERB1, BMP3, BMP7, BMS1P1, BNIPL, BOC, BOLA1, BORCS8, BPI, BPIFB2, BRCA1, BRCA2, BRD3OS, BRD8, BRICD5, BRIP1, BRME1, BRWD1-AS2, BST1, BTAF1, BTBD18, BTBD2, BTBD3, BTG2, BTG4, BTN3A3, BTNL9, BUB1, BUB1B, C10orf67, C10orf95-AS1, C11orf16, C11orf65, C11orf71, C11orf97, C12orf75, C12orf76, C14orf132, C14orf39, C14orf93, C16orf54, C17orf113, C18orf54, C19orf18, C19orf67, C1GALT1C1L, C1orf141, C1orf159, C1orf174, C1orf210, C1orf87, C1QL2, C1QTNF12, C1QTNF3, C1QTNF4, C1QTNF8, C20orf96, C21orf58, C22orf15, C2CD2, C2CD2L, C2CD4B, C2CD4C, C2orf92, C3orf18, MISO1, C3orf49, C5, C5AR1, C5orf34, C5orf63, C6, C6orf118, C6orf132, C6orf163, C7orf57, C8orf48, C9orf152, C9orf163, C9orf43, C9orf50, C9orf72, CA1, CA3, CA8, CABCOCO1, CABLES1, CACNA1A, CACNA1B, CACNA1D, CACNA1E, CACNA2D1, CACNA2D4, CACNB1, CACNB3, CACNB4, CACNG1, CACNG4, CACNG6, CACNG8, CAD, CADM1, CALCRL, CALHM6, CALML5, CAMKK1, CAMTA2, CAND2, CAPN3, CAPN8, CAPN9, CAPRIN2, CAPS, CAPS2, CAPSL, CARD14, CARD16, CARD8 (PMID 33660061)
- CARF, CARMIL3, CASD1, CASKIN1, CASP1, CASP16P, CASP2, CASR, CASTOR3P, CASZ1, CATIP, CATSPER2, CATSPER3, CATSPERD, CATSPERE, CBX8, CBY1, CC2D1A, CCDC102A, CCDC112, CCDC122, CCDC13, CCDC138, CCDC13-AS1, CCDC146, CCDC15, CCDC150, CCDC152, CCDC157, CCDC158, CCDC159, CCDC17, CCDC170, CCDC171, CCDC178, CCDC18, CCDC180, CCDC181, CCDC184, CCDC188, CCDC190, CCDC191, CCDC192, CCDC200, CCDC24, CCDC28B, CCDC3, CCDC30, CCDC33, CCDC34, CCDC40, CCDC43, CCDC51, CCDC57, CCDC60, CCDC61, CCDC66, CCDC73, CCDC74A, CCDC74B, CCDC77, CCDC78, CCDC81, CCDC87, CCDC89, CCER2, CCL17, CCL28, CCN3, CCNA1, CCNB2, CCND2, CCNF, CCNI2, CCNL2, CCNO, CCNP, CCP110, CCR6, CCR7, CCT6B, CD164L2, CD19, CD200R1, CD226, CD37, CD38, CD4, CD40, CD47, CD5, CD59, CD6, CD70, CD72, CD96, CDAN1, CDC14A, CDC20B, CDC25A, CDC25C, CDC42BPG, CDC45, CDCA2, CDCA3, CDCA5, CDCA7L, CDCA8, CDH11, CDH15, CDH2, CDH22, CDH7, CDHR3, CDHR4, CDIN1, CDK1, CDK10, CDK14, CDK20, CDK2AP2, CDK5RAP1, CDK5RAP3, CDKL1, CDKL2, CDKN2B-AS1, CDKN2D, CDKN3, CDRT4, CECR2, CECR3, CELF2, CELSR1, CENATAC, CENPC, CENPH, CENPI, CENPK, CENPM, CENPT, CENPU, CENPV, CENPW, CEP112, CEP120, CEP126, CEP128, CEP131, CEP135, CEP15 (PMID 33660061)
- CEP152, CEP162, CEP19, CEP290, CEP41, CEP44, CEP68, CEP78, CEP83, CEP95, CEP97, CERCAM, CERKL, CEROX1, CERS1, CERS4, CES1, CES3, CES4A, CETN2, CFAP100, CFAP107, CFAP126, CFAP141, CFAP144, CFAP157, CFAP161, CFAP184, CFAP20, CFAP210, CFAP221, CFAP251, CFAP263, CFAP276, CFAP299, CFAP300, CFAP36, CFAP418, CFAP43, CFAP44, CFAP45, CFAP46, CFAP47, CFAP52, CFAP53, CFAP57, CFAP58, CFAP65, CFAP69, CFAP70, CFAP73, CFAP74, CFAP90, CFAP91, CFAP92, CFAP96, CFAP99, CFLAR-AS1, CFP, CGN, CGNL1, CHAD, CHADL, CHAF1B, CHCHD6, CHD9, CHEK2, CHIC1, CHL1-AS1, CHODL, CHP2, CHRNE, CHROMR, CHST10, CHST13, CHST14, CHST3, CHST5, CHST7, CHSY3, CHTF18, CIAO3, CIB2, CIBAR2, CILP, CIMAP1B, CIMAP3, CIMIP1, CIMIP2B, CIMIP2C, CIMIP5, CIMIP6, CIP2A, CIPC, CKAP2, CKAP2L, CKB, CKMT1A, CKMT1B, CKS1B, CKS2, CLBA1, CLCN1, CLCN4, CLCN6, CLCNKB, CLDN18, CLDN25, CLDN5, CLDN9, CLEC18A, CLEC19A, CLEC2D, CLGN, CLHC1, CLIC5, CLIP3, CLK2, CLK4, CLN6, CLNK, CLSPN, CLSTN2, CLU, IFT38, CLUHP3, CLXN, CMPK2, CMTM2, CMYA5, CNGA3, CNGA4, CNIH2, CNN1, CNNM3, CNPY2, CNPY4, CNTD1, CNTF, CNTLN, CNTN3, CNTN4, CNTN5, CNTNAP1, CNTNAP3, CNTNAP3B, CNTRL, COCH, COG2, COL21A1 (PMID 33660061)
- COL24A1, COL28A1, COL3A1, COL4A2, COL5A3, COL6A1, COL6A3, COL9A2, COLCA1, COLQ, COPRS, COQ4, COQ6, COQ8A, COQ8B, CORO2B, CORO6, COSMOC, COX10-DT, COX18, CPAMD8, CPE, CPLANE1, CPLANE2, CPLX2, CPNE7, CPNE8, CPOX, CPQ, CPSF1, CPVL, CPXM1, CPXM2, CR1L, CRACR2A, CRACR2B, CRAT37, CREB3L4, CRIP1, CRIP3, CRISP2, CRISP3, CRISPLD1, CRISPLD2, CROCC, CROCC2, CROCCP2, CROCCP3, CROT, CRPPA, CRTAC1, CRTAP, CRY2, CRYBB3, CRYGS, CRYM, CRYZL2P, CSAD, CSF3R, CSMD1, CSNK1G2-AS1, CSPP1, CSRNP3, CSRP3, CST6, CTC1, CTF1, CTHRC1, CTNNAL1, CTSF, CTSK, CTSS, CTXN1, CUBN, CUEDC1, CUL9, CUTALP, CWH43, CXCL5, CXXC4, CYB561D2, CYB5D1, CYB5R5, CYBC1, CYP11A1, CYP17A1, CYP27C1, CYP2A7, CYP2C19, CYP2C8, CYP2F1, CYP2T1P, CYP2W1, CYP46A1, CYP4A11, CYP4F29P, CYP4F35P, CYP4Z2P, CYRIA, CYS1, DAB2IP, DACT2, DAGLA, DALRD3, DAPK2, DAPL1, DAW1, DBF4B, DBNDD2, DBR1, DBT, DCAF15, DCAF8, DCAKD, DCDC1, DCDC2, DCDC2B, DCLK2, DCST1, DCST2, DCT, DCTN1-AS1, DCTPP1, DDAH1, DDIAS, DDO, DDX11, DDX3Y, DEF6, DEFB124, DEGS2, DENND2B, DENND5B, DENND6B, DEPDC1, DEPDC5, DEPTOR, DERL3, DEUP1, DFFB, DGKD, DGKQ, DHFR2, DHODH, DHRS12, DHRS13, DHRS4-AS1, DHRS4L2, DHX35, DHX37 (PMID 33660061)
- DIAPH2, DIAPH2-AS1, DIAPH3, DICER1-AS1, DIO1, DIO3OS, DIP2C, DIPK1B, DIPK2A, DIRAS2, DIS3L, DISP1, DISP3, DIXDC1, DLEC1, DLEU2, DLG2, DLG4, DLK2, DLL1, DLX4, DM1-AS, DMAP1, DMC1, DMKN, DMPK, DMRT2, DMRT3, DMXL2, DNAAF1, DNAAF10, DNAAF11, DNAAF4, DNAAF6, DNAAF8, DNAAF9, DNAH1, DNAH10, DNAH11, DNAH12, DNAH3, DNAH5, DNAH6, DNAH7, DNAH9, DNAI3, DNAI7, DNAJB13, DNAJC17, DNAJC22, DNAJC27, DNALI1, DNER, DNHD1, DNM1, DNM3, DOC2A, DOCK10, DOCK6, DPCD, DPEP2, DPH7, DPP4, DPY19L2, DPY19L2P2, DPY19L2P3, DQX1, DRC1, DRC10, DRC11, DRC12, DRC2, DRC3, DRC4, DRC5, DRC7, DRC8, DRC9, DRD4, DRICH1, DSCAML1, DSCC1, DSN1, DTHD1, DTL, DTNA, DTNB, DTWD2, DTX2, DTX3, DTYMK, DUBR, DUOXA1, DUSP18, DUSP19, DYDC1, DYDC2, DYNC1LI2-DT, DYNC2I2, DYNLL1, DYNLRB2, DYNLT2B, DYNLT4, DYNLT5, DYRK4, DZANK1, DZIP1, DZIP1L, E2F1, E2F8, EBF4, ECHDC2, ECI2, ECM2, ECRG4, ECT2L, EDA, EDDM13, EDIL3, EDN2, EDRF1, EDRF1-DT, EEF1AKMT2, EEF1AKMT3, EEFSEC, EEIG2, EFCAB10, EFCAB11, EFCAB12, EFCAB6, EFCAB7, EFCC1, EFHB, EFHC1, EFHC2, EFHD1, EFNA1, EFNA3, EFR3B, EFS, EGFL8, EGOT, EGR1, EGR3, EID2B, ELAPOR1, ELF5, ELFN1, ELMO3, ELMOD1 (PMID 33660061)
- ELMOD3, ELN, ELOVL4, ELP6, EME2, EMID1, EMILIN2, EML1, EML3, EML6, EMP3, ENC1, ENDOG, ENGASE, ENHO, ENKD1, ENO4, ENOSF1, ENOX1, ENPP5, ENTPD1, ENTPD3-AS1, ENTREP1, EOLA1-DT, EPAS1, EPB41L2, EPB41L3, EPB41L4B, EPB42, EPCAM-DT, EPCIP, EPHA4, EPHB2, EPHB3, EPHX2, EPIST, EPN2-AS1, EPPIN, EPSTI1, EPX, ERBB2, ERBB3, ERBB4, ERCC1, ERCC2, ERCC6L, ERCC6L2-AS1, ERICH3, ERICH5, ERICH6, ERICH6-AS1, ERLN, ERMAP, ERN2, ESCO2, ESM1, ESR1, ESR2, ESRP2, ESRRG, ETV7, EVA1A, EVL, EVPL, EXO1, EXO5, EXOC3L4, EXOG, EXOSC10-AS1, EXOSC5, EXTL2, EXTL3-AS1, F5, FAAH, FAAP100, FAAP24, FABP6, FAHD2B, FAIM, FAIM2, FAM111A, FAM111A-DT, FAM111B, FAM117B, SIRAL2, FAM131B, FAM131C, FAM13A, FAM13C, FAM149A, FAM151A, FAM153A, FAM153B, FAM161A, FAM161B, FAM163A, FAM167A, FAM171A2, FAM171B, FAM178B, FAM181A, FAM181A-AS1, FAM181B, FAM185A, FAM186A, FAM193B, ZBED8, FAM20A, FAM216B, FAM218A, FAM221A, FAM221B, FAM227A, FAM227B, FAM229B, FAM230B, FAM234B, FAM47E, FAM50B, FAM53B, FAM76A, FAM76B, FAM81A, FAM86B3P, FAM86C2P, FAM86DP, FAM86JP, FANCA, FANCD2, FANCE, FANCG, FANCI, FANCM, FANK1, FAT3, FAXDC2, FBF1, FBN1, FBN3, FBXL13, FBXL15, FBXL2, FBXL8, FBXL9P, FBXO15, FBXO16, FBXO17, FBXO24, FBXO36, FBXO42 (PMID 33660061)
- FBXO43, FBXO44, FBXW12, FBXW9, FCGR1A, FCHSD2, FCN3, FCSK, FEN1, FER1L5, FERMT2, FES, FGD2, FGD3, FGF1, FGF13, FGF14, FGFBP2, FGFR3, FGL2, FHAD1, FHIT, FHOD1, FHOD3, FIBIN, FIGN, FILIP1, FITM2, FLACC1, FLNB-AS1, FLRT1, FLRT3, FLT3LG, FLVCR1, FLVCR1-DT, FMN1, FMNL1, FMNL2, FMO5, FN3K, FOLR1, FOXA2, FOXD2-AS1, FOXE3, FOXN1, FOXN3-AS2, FOXN4, FOXP2, FPGT, FPGT-TNNI3K, FRAS1, FRMD3, FRMD4A, FRMPD2, FRS3, FSD1L, FSIP1, FSIP2-AS2, FST, FSTL1, FSTL4, FTO, FUNDC1, FUZ, FXN, G0S2, GABBR1, GABRA3, GABRB2, GAL3ST2, GAL3ST4, GALM, GALNS, GALNT16, GALT, GAMT, GANC, GARNL3, GAS1RR, GAS2, GAS2L3, GAS7, GAS8-AS1, GASK1B-AS1, GATA6-AS1, GATM, GBGT1, GBP4, GBP5, GBP7, GCC2, GCHFR, GCNT1, GDPD1, GDPD5, GEMIN6, GEMIN7, GEN1, GET4, GFOD1, GGA3, GGACT, GGH, GGT7, GHR, GIGYF1, GIMAP2, GINS1, GINS2, GIPC2, GIPR, GIT2, GJA4, GJB1, GJB7, GK5, GLB1L, GLB1L2, GLI1, GLI4, GLIS3, GLOD5, GLRB, GLS2, GLYCTK, GMNC, GMNN, GMPPA, GMPR, GNA14, GNAZ, GNB3, GNB4, GNG12-AS1, GNMT, GNPTAB, GNRHR2, GOLGA2P5, GOLGA8A, GOLGA8B, GOLGA8H, GOLGA8N, GOLGA8O, GOLGA8R, GON7, GP1BA, GP5, GP6, GPA33, GPAM (PMID 33660061)
- GPC2, GPC3, GPC4, GPD1, GPLD1, GPM6B, GPR132, GPR135, GPR155, GPR156, GPR161, GPR162, GPR173, GPR176, GPR199P, GPR20, GPR37, GPR39, GPR83, GPR85, GPRIN2, GPT, GPX7, GRAMD1A, GRAMD2A, GREB1, GRID2IP, GRIK2, GRIN1, GRIN3B, GRIP1, GRK3, GRM4, GRM6, GRM7, GRP, GRTP1, GSDMB, GSN-AS1, GSTA2, GSTA3, GSTM2, GTF2I-AS1, GTF2IRD2, GTF2IRD2B, GTF3C2-AS1, GTPBP3, GUCY1B2, GUCY2C, GUCY2F, GUSBP11, GUSBP2, GVQW3, GYG2, GZMA, H2BC11, H2BC15, H2BC18, H2BC26, H2BC4, H3C13, H6PD, HAAO, HACD4, HAGHL, HASPIN, HBB, HCAR2, HCG14, HCG27, HCN3, HCN4, HCRTR1, HDAC10, HDAC11, HDAC4-AS1, HDAC7, HDHD5, HEATR3, HEATR4, HEATR6, HECTD2, HELLS, HEMK1, HEMK2, HEPACAM2, HERC1, HERC2P9, HERC5, HERC6, HES1, HES5, HES6, HEY1, HEY2, HEYL, HFE, HHATL, HHATL-AS1, HHLA2, HILPDA, HIPK1-AS1, HIRIP3, HLA-B, HLA-F, HLF, HLTF, HMBS, HMCN2, HMGN3, HMGN3-AS1, HMGN5, HMMR, HMSD, HNF1A, HNF1A-AS1, HNF4A, HNF4G, HOATZ, HOGA1, HOOK1, HOOK2, HOPX, HOXA3, HOXB1, HOXB2, HOXB3, HOXB-AS1, HP, HPDL, HPF1, HPGDS, HPX, HR, HROB, HS3ST6, HSD11B2, HSD17B13, HSD17B3, HSF4, HSH2D, HSPA2, HSPBP1, HTRA1, HUNK, HYDIN, IBSP, ICA1L, ICAM2, ICAM5 (PMID 33660061)
- ID2, ID4, IDH1-AS1, IDNK, IDUA, IFI35, IFI44, IFIH1, IFIT2, IFIT5, IFITM10, IFT172, IFT22, IFT27, IFT43, IFT52, IFT56, IFT57, IFT70A, IFT70B, IFT74, IFT80, IFT81, IFT88, IFTAP, IGF1, IGFALS, IGFBP5, IGFBPL1, IGIP, IGSF10, IGSF11, IGSF9, IGSF9B, IHH, IK, IKZF3, IL11RA, IL12A, IL15, IL16, IL17RE, IL18R1, IL27RA, IL2RB, IL2RG, IL32, IL33, IL34, IL4R, IL5RA, IL7, IMPDH1, INCA1, ING5, INHBB, INKA1, INO80E, INPP5E, INPP5J, INPPL1, INSR, INTS2, INTS3, INTS4P1, INTS6L, INTS8, INTS9, INTU, IPO11, IQANK1, IQCC, IQCE, IQCH, IQCH-AS1, IQCK, IQCN, IQGAP2, IQGAP3, IRAG1, IRAK1BP1, IRF2BPL, IRF5, IRX2-DT, ISCA2, ISL1, ISM1, ISYNA1, ITFG2, ITGA4, ITGA7, ITGA9, ITGA9-AS1, ITGAL, ITGAM, ITGB2-AS1, ITGB3BP, ITPKB, ITPRIPL1, IYD, IZUMO4, JADE1, JAG2, JAZF1, JCAD, JMJD7-PLA2G4B, JPH1, JPH3, KALRN, KANSL1L, KAT2A, KAT2B, KATNAL2, KAZALD1, KBTBD7, KC6, KCNAB2, KCNAB3, KCNB1, KCNC3, KCNC4, KCND3, KCNE1, KCNG3, KCNH3, KCNIP2, KCNJ16, KCNJ2-AS1, KCNJ5, KCNK2, KCNK5, KCNMB3, KCNQ1OT1, KCNQ4, KCNQ5, KCNRG, KCNS1, KCNS3, KCP, KCTD15, KCTD17, KCTD3, KDM4D, KDM5D, KDM7A-DT, KDM8, KHDC1, KIAA0319L, KIAA0753, KIAA0825 (PMID 33660061)
- KIAA1671-AS1, KIAA2012, KIF11, KIF14, KIF15, KIF17, KIF18B, KIF19, KIF20B, KIF21A, KIF22, KIF26B, KIF26B-AS1, KIF27, KIF7, KIF9, KIFC1, KIFC2, KIFC3, KIRREL3, KIT, KLF8, KLHDC1, KLHDC7B, KLHDC8A, KLHL22, KLHL29, KLHL32, KLHL35, KLHL38, KLHL41, KLHL6, KLK11, KLLN, KLRG2, KMT5C, KNCN, KNDC1, KNL1, KNTC1, KPNA5, KRABD3, KREMEN2, KRI1, KRT12, KRT16P3, KRT20, KRT39, KRT42P, KRT74, KRT77, KRT87P, KRTAP5-10, KRTAP5-9, KSR2, KYAT1, L3MBTL4, LAG3, LAMA2, LAMB4, LAPTM5, LARGE1, LARGE2, LBHD1, LCA5L, LCAT, LCK, LCLAT1, LCN12, LCP1, LDB3, LDHAL6A, LDHC, LDHD, LDLRAD1, LDLRAD2, LDLRAD4, LDLRAD4-AS1, LEF1, LENG1, LENG8, LENG8-AS1, LETMD1, LFNG, LGI3, LGR6, LHX2, LIAT1, LIG1, LIMD2, LIMS2, LIN28A, LIN7B, LIN9, LINC00106, LINC00173, LINC00174, LINC00240, LINC00339, LINC00479, LINC00607, LINC00654, LINC00689, LINC00862, LINC00865, LINC00885, LINC00926, LINC00939, LINC00954, LINC00964, LINC00987, LINC01014, LINC01089, LINC01091, LINC01132, LINC01139, LINC01238, LINC01252, LINC01267, LINC01271, LINC01315, LINC01342, LINC01392, LINC01402, LINC01409, LINC01410, LINC01504, LINC01547, LINC01550, LINC01558, LINC01588, LINC01619, LINC01637, LINC01671, LINC01679, LINC01722, LINC01732, LINC01772, LINC01783, LINC01814, LINC01820, LINC01836, LINC01843, LINC01933, LINC01948, LINC01970, LINC01982, LINC01996, LINC02021, LINC02042 (PMID 33660061)
- LINC02043, LINC02145, LINC02175, LINC02265, LINC02289, LINC02292, LINC02345, LINC02387, LINC02449, LINC02532, LINC02541, LINC02601, LINC02610, LINC02614, LINC02615, LINC02649, LINC02696, LINC02777, LINC02894, LINGO1, LIPC, LIPT2, LIX1L-AS1, LKAAEAR1, LLGL2, LMF1, LMLN, LMNTD1, LMNTD2, LMNTD2-AS1, LMO2, LMO3, LMO4, LMO7-AS1, LMTK3, LNPK, LONP2, LONRF2, LOXL1-AS1, LPAL2, LPCAT4, LPIN3, LRATD1, LRCH4, LRCOL1, LRFN3, LRGUK, LRIG3, LRMDA, LRP2BP, LRP4, LRRC10B, LRRC17, LRRC18, LRRC23, LRRC27, LRRC34, LRRC36, LRRC37A, LRRC37A11P, LRRC37A2, LRRC37A3, LRRC37A5P, LRRC37B, LRRC43, LRRC45, LRRC46, LRRC49, LRRC56, LRRC61, LRRC63, LRRC71, LRRC73, LRRC74B, LRRC75B, LRRCC1, LRRIQ3, LRRK1, LRRK2, LRRN3, LRSAM1, LRTOMT, LRWD1, LSM2, LTB4R, LTB4R2, LTBP2, LTBP4, LTF, LTK, LUC7L, LURAP1, LY6G5C, LY6H, LY6S-AS1, LYG2, LYL1, LYPD2, LYPD5, LYPD6, LYPD6B, LYPLAL1, LYRM7, LYVE1, LYZ, LZTFL1, LZTS1, MAB21L4, MACROD2, MACROH2A2, MAD2L1, MADCAM1, MAGEE1, MAGEF1, MAGEH1, MAGI2, MAGI2-AS3, MAJIN, MAK, MAMDC2, MAMDC4, MAML2, MAML3, MAMLD1, MAN2A2, MAN2C1, MANEA, MAOB, MAP10, MAP1A, MAP2K6, MAP3K1, MAP3K14, MAP3K19, MAP3K2-DT, MAP3K6, MAP3K7CL, MAP6, MAP7D2, MAP9, MAPDA, MAPK10, MAPK15, MAPK8IP3, MARCHF10, MARCHF4, MASP2, MAST3, MAT1A, MB (PMID 33660061)
- MBL1P, MBNL2, MBNL3, MBOAT1, MC1R, MCAT, MCC, MCEE, MCHR1, MCIDAS, MCM10, MCM2, MCM3, MCM5, MCM7, MCMDC2, MCOLN2, MDC1, MDFIC, MDH1B, SAXO6, MDM4, MDS2, ME3, MECR, MEF2C, MEIS1, MEIS2, METAP1D, METRN, METTL17, METTL25, METTL27, METTL3, MEX3A, MFAP2, MFSD6L, MGAT3, MGAT4D, MGMT, MICAL1, MICAL3, MICALL2, MICU3, MINDY1, MINDY4, MIPOL1, MIR132, MIR205HG, MIR3150BHG, MIR3936HG, MIR600HG, MIR9-3HG, MIS18A, MIS18BP1, MISFA, MISP3, MKS1, MKX, MLLT10, MLLT3, MLST8, MMEL1, MMP13, MMP7, MNS1, MOB3B, MOBP, MOGAT2, MOK, MORN1, MORN2, MORN3, MORN5, MOV10, MPDZ, MPHOSPH9, MPI, MPPE1, MPPED1, MPPED2, MPPED2-AS1, MPV17L, MRAP2, MRAS, MRI1, MRLN, MROH7, MROH8, MROH9, MRPL1, MRPL16, MRPL34, MRPL38, MRPS14, MRPS26, MRPS28, MRPS31, MRTFB, MS4A8, MSANTD2, MSH4, MSI1, MSRB3, MSS51, MST1, MST1L, MT1F, MT3, MTA1, MTA3, MTBP, MTCL1, MTCL2, MTERF2, MTG1, MTMR10, MTSS1, MTUS1-DT, MTUS2, MTX3, MUC12, MUC15, MUC6, MUTYH, MVB12B, MVK, MX1, MXRA8, MYBPC3, MYCBPAP, MYCL, MYEF2, MYG1, MYH11, MYH15, MYH7B, MYLK, MYLK4, MYO15A, MYO15B, MYO16-AS1, MYO1F, MYO3A, MYPOP, MYRIP, MZB1, MZF1, MZF1-AS1, N4BP2 (PMID 33660061)
- N4BP2L1, NAA40, NAALADL1, NAIP, NAPSA, NAT8, NBEA, NBPF1, NCALD, NCAM1, NCAPG, NCAPH, NCKAP5L, NCKIPSD, MT-ND6, NDC1, NDNF, NDUFA11, NDUFAF3, NDUFB8, NECAB3, NECTIN3, NEGR1, NEIL3, NEK1, NEK10, NEK11, NEK2, NEK3, NEK4, NEK5, NEK7, NEK8, NEU4, NEURL1, NEURL4, NEUROD2, NEXMIF, NFAM1, NFASC, NFATC2, NFIX, NFYC, NGB, NGEF, NGFR, NGFR-AS1, NHERF1, NHERF4, NHLRC3, NHLRC4, NHS, NIBAN1, NIF3L1, NINJ2, NIPAL2, NIPSNAP2, NIPSNAP3B, NISCH, NKAIN4, NKAPP1, NKTR, NKX1-1, NKX3-1, NLGN4X, NLRC3, NLRP1, NLRP14, NLRX1, NME5, NME7, NME9, NMI, NMNAT2, NMRAL1, NOD1, NOS1AP, NOS2, NOTCH4, NOX1, NOX4, NOXRED1, NPEPL1, NPFF, NPHP1, NPHP3, NPHP4, NPIPA1, NPIPA5, NPIPB11, NPM3, NPNT, NPR2, NPRL2, NPTXR, NPW, NPY4R, NPY6RP, NR1D1, NR1I2, NR2F1, NR2F1-AS1, NR3C2, NR4A2, NR5A2, NRAV, NRDE2, NRG4, NRIP2, NRM, NRXN3, NSD1, NSG1, NSL1, NSMCE1-DT, NSMCE4A, NSUN5P1, NSUN7, NT5DC2, NT5M, NTF4, NTN5, NTS, NUAK1, NUAK2, NUBPL, NUCB2, NUDT11, NUDT13, NUDT14, NUDT16-DT, NUDT16L2P, NUF2, NUMBL, NUP210, NUP37, NUP62CL, NUP85, NUSAP1, NWD1, NXPE3, NXPH3, NXPH4, NYAP1, NYNRIN, OAS2, OBSCN, ODAD1, ODAD3, ODAD4 (PMID 33660061)
- ODF2, ODF2L, OGDHL, OGFRL1, OLFM2, OLFML1, OPRL1, OR13A1, OR1F12P, OR1M1, OR7E47P, OR7E91P, ORAI2, ORC1, ORC6, ORM2, OSBPL6, OSBPL7, OSCP1, OSGEP, OSR1, OTUD1, OTUD3, OTUD4, OTX1, OXCT1, OXER1, OXGR1, OXTR, P2RX4, P2RX6, P3H2, P3H3, PABIR3, PABPC1L, PACRG, PACRG-AS3, PACS2, PAIP2B, PALM, PALM3, PAM16, PAMR1, PAN2, PAPPA2, PAPSS2, PAQR5, PAQR6, PAQR7, PARP15, PARP16, PARP3, PARP9, PARPBP, PASK, PATL2, PATZ1, PAX1, PAX7, PBK, PBLD, PBX2, PBX3, PBX4, PCAT19, PCAT6, PCBD2, PCBP1-AS1, PCBP4, PCDH19, PCDHA10, PCDHAC1, PCDHB1, PCDHB14, PCDHB4, PCDHGB3, PCED1A, PCED1B, PCLAF, PCNX2, PCOLCE, PCP2, PCSK1N, PCSK4, PCSK5, PCSK6, PCTP, PCYT1B, PDCD4, PDE1A, PDE4A, PDE5A, PDE6B, PDE6B-AS1, PDE7A, PDGFD, PDIA2, PDIA5, PDIK1L, PDLIM2, PDPN, PDXDC2P-NPIPB14P, PDZD4, PDZD7, PELP1, PER2, PEX11B, PEX11G, PF4V1, PFAS, PGAP1, PGAP2, PGAP3, PGBD1, PGBD5, PGGHG, PGLS-DT, PHC1, PHF21A, PHF7, PHIP, PHKG1, PHYHD1, PIAS3, PICART1, PID1, PIDD1, PIERCE1, PIGB, PIGL, PIGQ, PIGZ, PIH1D2, PIK3AP1, PIK3IP1, PIK3R1, PIM2, PIMREG, PINLYP, PIPOX, PITPNM1, PIWIL4, PJVK, PKD1L2, PKD2L1, PKIG, PKN3, PKP1, PLA2G10, PLA2G3 (PMID 33660061)
- PLA2G4B, PLA2G4C, PLA2G6, PLAAT1, PLAC8, PLAG1, PLAGL1, PLB1, PLCB2, PLCD1, PLCE1, PLCE1-AS2, PLCG1, PLCH1, PLCH2, PLCL2, PLD1, PLD2, PLD6, PLEK, PLEKHA4, PLEKHA5, PLEKHB1, PLEKHF2, PLEKHG7, PLEKHH1, PLEKHH3, PLG, PLIN4, PLIN5, PLK3, PLK4, PLLP, PLPPR2, PLPPR3, PLSCR4, PLTP, PLXDC1, PLXNA3, PLXNB1, PLXNC1, PLXND1, PM20D2, PMFBP1, PMM1, PMS2P3, PNMA1, PNMA8A, PNPLA7, POC1A, POC5, PODNL1, POFUT1, POFUT2, POFUT3, POGLUT1, POGLUT3, POLA2, POLE2, POLG2, POLL, POLM, POLN, POLQ, POLR1HASP, POLR2I, POLR3K, POM121L9P, PON3, POPDC2, POSTN, POU3F1, POU5F1, POU6F1, PPARGC1B, PPFIA3, PPFIA4, PPIAP46, PPIEL, PPIL2, PPIL3, PPIL6, PPM1E, PPM1H, PPM1J, PPM1L, PPOX, PPP1R12B, PPP1R13B-DT, PPP1R16A, PPP1R1A, PPP1R1B, PPP1R1C, PPP1R26-AS1, PPP1R36, PPP1R37, PPP1R3B, PPP1R3C, PPP1R42, PPP2R3B, PPP3CA, PPP4R4, PPP6R2, PPT1, PRADC1, PRAM1, PRC1, PRCD, PRDM15, PRDM16, PRDM16-DT, PRDM5, PRDX6-AS1, PRELID2, PRG4, PRH2, PRIM1, PRKAB2, PRKAR2A-AS1, PRKAR2B, PRKCA, PRKCE, PRKCQ, PRKD1, PRKN, PRKY, PRMT8, PROB1, PROC, PROCA1, PRODH, PROM1, PRORSD1P, PROSER3, PROX1, PROX2, PRPF40B, PRPH, PRR12, PRR15, PRR15L, PRR18, PRR22, PRR29, PRR29-AS1, PRR32, PRR36, PRRG3, PRRT1, PRRT2 (PMID 33660061)
- PRRT4, PRRX2, PRSS12, PRUNE2, PRXL2B, PSD, PSD4, PSENEN, PSMC3, PSMC3IP, PSMD9, PTCH1, PTCH2, PTGER2, PTGER4, PTH2R, PTK7, PTN, PTOV1-AS1, PTP4A3, PTPDC1, PTPN14, PTPN6, PTPRCAP, PTPRM, PTPRN2, PTPRQ, PTPRS, PTPRT, PTPRU, PWWP3B, PXMP4, PXYLP1, PYGO1, PYROXD2, PZP, QDPR, RAB11B-AS1, RAB11FIP2, RAB20, RAB36, RAB42, RAB6B, RAB9B, RABEP2, RABL2B, RAD51, RAD51AP1, RAD51-AS1, RAD51B, RAD51D, RAD52, RAD54B, RAD54L, RAD9A, RADX, RAET1E, RAI1-AS1, RALGDS, RANBP17, RANBP3-DT, RAPGEF4, RAPGEF5, RAPGEFL1, RARB, RASAL3, RASD2, RASGRF1, RASSF1, RASSF2, RASSF4, RASSF6, RASSF8, RASSF9, RAVER2, RBFA, RBKS, RBL1, RBM20, RBM24, RBM26, RBM38-AS1, RBM41, RBM43, RBM45, RBP2, RBP5, RCBTB2, RCCD1, RCN3, RCOR2, RCOR3, RDH5, REC8, RECQL4, REEP1, REEP2, REM2, RET, REXO5, RFC4, RFC5, RFX1, RFX2, RFX3, RFX3-DT, RFXAP, RGL3, RGMA, RGPD3, RGS1, RGS22, RGS4, RGS5-AS1, RGS7BP, RHBDL1, RHBDL3, RHBG, RHD, RHOBTB1, RHOH, RHOT1, RHOU, RHOV, RHOXF1, RHOXF1-AS1, RHPN1, RHPN1-AS1, RIBC1, RIBC2, RIC3, RIGI, RIIAD1, RILP, RIMKLB, RIMS3, RIN2, RIPOR2, RIPOR3, RMDN2, RMND5B, RNASEH2A, RND2, RNF122, RNF144B, RNF150, RNF157, RNF166, RNF182, RNF213-AS1 (PMID 33660061)
- RNF214, RNF215, RNF220, RNF227, RNF32, RNF43, RNFT1, RNFT2, ROBO2, ROCK1P1, ROGDI, ROPN1B, ROPN1L, RORC, RPGR, RPGRIP1L, RPH3AL, RPL10A, RPL13, RPL18A, RPL21, RPL22L1, RPL29P2, RPL3, RPL36, RPL39L, RPP38-DT, RPRM, RPS3A, RPS5, RPS6, RPS6KL1, RPS7, RPS9, RPUSD3, RRAD, RRN3P2, RRP7BP, RSAD1, RSAD2, RSPH1, RSPH10B, RSPH10B2, RSPH14, RSPH3, RSPH4A, RSPH9, RSRP1, RTEL1-TNFRSF6B, RTKN2, RTL10, RTL5, RTL8A, RTN1, RTN4IP1, RTN4RL1, RTP4, RTTN, RUFY1-AS1, RUFY3, RUNDC3B, RUNX2, RUSC1-AS1, RUVBL1, RUVBL2, RWDD3, RYR1, S100A1, S100A3, S1PR5, SAA4, SAAL1, SAG, SALL2, SAMD1, SAMD13, SAMD15, SAMHD1, SANBR, SARM1, SASS6, SATB2, SAXO2, SAXO4, SCAI, SCARF1, SCARF2, SCD5, SCG3, SCGB1A1, SCGB2A1, SCIMP, SCMH1, SCML2, SCN11A, SCN1A, SCN1B, SCN2A, SCN2B, SCN8A, SCN9A, SCNN1B, SCNN1D, SCNN1G, SCRN3, SCT, SCUBE3, SDC2, SDC3, SDHAP1, SDK1, SDK2, SDR42E2, SEC14L3, SEC14L4, SEC14L5, SEC24B-AS1, SEMA3C, SEMA3E, SEMA3F-AS1, SEMA4C, SEMA4F, SEMA4G, SEMA5A, SEMA6A, SEMA6D, SENP7, SEPSECS, SEPTIN3, SEPTIN5, SEPTIN8, SERHL2, SERPINA11, SERPINB3, SERPINB7, SERPINF1, SERPINF2, SERPING1, SERPINI2, SESN1, SETBP1, SETD4, SETD6, SEZ6L2, SFI1, SFTPD, SGK2, SGO1, SGO2, SGSM2 (PMID 33660061)
- SH2D3C, SH3BGRL, SH3BP5-AS1, MNMIP1, SH3GL3, SH3RF2, SHANK2, SHANK2-AS1, SHANK3, SHC2, SHFL, SHISA6, SHISA8, SHISAL2A, SHPRH, SHROOM4, SIAH3, SIDT1, SIRT3, SIRT5, SIX2, SKA1, SKA3, SKIDA1, SKP2, SLC10A5, SLC10A7, SLC13A2, SLC13A3, SLC16A11, SLC16A12, SLC16A1-AS1, SLC16A2, SLC16A9, SLC19A1, SLC22A10, SLC22A15, SLC22A16, SLC22A17, SLC23A1, SLC24A1, SLC24A3, SLC24A5, SLC25A12, SLC25A14, SLC25A21-AS1, SLC25A27, SLC25A35, SLC25A36, SLC25A42, SLC25A43, SLC25A45, SLC26A5, SLC26A7, SLC28A3, SLC29A3, SLC2A11, SLC2A13, SLC2A3, SLC2A6, SLC32A1, SLC34A1, SLC35D4, SLC38A4, SLC38A8, SLC39A10, SLC43A1, SLC43A2, SLC44A2, SLC45A3, SLC46A1, SLC4A11, SLC4A4, SLC4A8, SLC51B, SLC5A7, SLC5A9, SLC60A2, SLC6A1, SLC6A15, SLC6A16, SLC7A4, SLC9A2, SLC9C1, SLC9C2, SLCO1B3, SLF1, SLFN11, SLFN12, SLFN13, SLIT3, SLITRK5, SMAD6, SMARCC2, SMARCD2, SMC2-DT, SMIM10, SMIM22, SMIM2-IT1, SMIM34, SMIM5, SMKR1, SMPD2, SMPD3, SMTNL2, SMUG1, SMYD2, SMYD4, SMYD5, SNAPC4, SNCAIP, SNED1, SNHG28, SNHG33, SNHG8, SNORC, SNORD62B, SNRNP35, SNRNP70, SNRPF-DT, SNRPN, SNTB1, SNTN, SNX15, SNX21, SNX29, SNX31, SOCS2, SOD3, SORBS3, SORD2P, SOSTDC1, SOX13, SOX2-OT, SOX5, SOX6, SOX9, SP110, SP140L, SP2-DT, SP4, SPA17, SPACA4, SPACA9, SPAG16, SPAG17, SPAG6, SPAG8, SPARC, SPATA17 (PMID 33660061)
- SPATA18, SPATA20, SPATA24, SPATA31H1, SPATA33, SPATA4, SPATA45, SPATA6, SPATA6L, SPATA7, SPATS1, SPC25, SPDYE1, SPDYE17, SPDYE2, SPDYE21, SPDYE2B, SPDYE5, SPEF1, SPEF2, SPEG, SPIN2B, SPIN3, SPMAP2, SPMIP3, SPMIP4, SPMIP6, SPPL2B, SPRY3, SPTBN2, SPTSSB, SREK1, SRGAP3, SRGAP3-AS2, SRGAP3-AS3, SRGAP3-AS4, SRP14-DT, SRPK3, SRRD, SRRM2, SRRM2-AS1, SRRM3, SRRM4, SRRM5, SRSF6, SSC5D, SSTR5, SSUH2, ST18, ST3GAL2, ST6GALNAC2, ST6GALNAC4, ST6GALNAC5, ST8SIA1, ST8SIA4, STAC3, STAG3, STAR, STARD13, STARD5, STARD9, STAT5A, STAT5B, STEAP2, STEAP3-AS1, STIL, STIMATE-MUSTN1, STK25, STK31, STK32A, STK33, STMN1, STMND1, STOML3, STOX1, STPG3, STRADA, STRADB, STRC, STX19, STX2, STXBP4, STXBP5L, STXBP6, STYXL2, SUFU, SUGP1, SULF1, SULT2B1, SUOX, SURF2, SUV39H1, SVOPL, SWSAP1, SYBU, SYCE1L, SYCE2, SYCP2, SYCP3, SYDE1, SYDE2, SYNC, SYNE1, SYNGAP1, SYNGR1, SYNJ2BP, SYNPO2, SYNPR, SYNPR-AS1, SYT10, SYT13, SYT17, SYT2, SYT5, SYT8, SYTL1, SYTL3, SZT2, TAB1, TACC3, TACR1, TAF1B, TAF1C, TAFAZZIN, TAGLN, TAGLN2, TAGLN3, TAMM41, TARBP1, TARBP2, TARS2, TAS1R1, TBC1D19, TBC1D24, TBC1D2B, TBC1D31, TBC1D32, TBC1D4, TBCEL, TBILA, TBX1, TCAM1P, TCEA3, TCEAL8, TCF19, TCF4, TCF7, TCHH, TCHP, TCP11 (PMID 33660061)
- TCTN1, TCTN2, TDRP, TEAD2, TECRL, TECTA, TEDC1, TEDC2, TEKT1, TEKT2, TEKT3, TEKT4, TEKTIP1, TELO2, TEN1-CDK3, TENT5B, TENT5C, TEPSIN, TESMIN, TET1, TEX26, TEX44, TEX9, TFAP2A, TFAP2E, TFB1M, TFDP2, TFF3, TGFBR3L, TGM7, THAP7-AS1, THAP8, THEM4, THOC7-AS1, THOP1, THRA, TICRR, TIFA, TIGD4, TIMELESS, TK1, TLCD3B, TLCD5, TLDC2, TLE2, TLL1, TLN2, TLX1, TM4SF19, TM4SF19-AS1, TMC3, TMCC1-DT, TMCC2, TMCO5A, TMED11P, TMEM106C, TMEM109, TMEM120B, TMEM121, TMEM123-DT, TMEM143, TMEM147-AS1, TMEM150C, TMEM151B, TMEM176B, TMEM178A, TMEM183BP, TMEM184A, FAABTP, TMEM190, TMEM200A, TMEM200C, TMEM204, TMEM205, TMEM212, TMEM220, TMEM220-AS1, TMEM223, TMEM229B, TMEM231, TMEM234, TMEM237, TMEM254, TMEM266, TMEM268, TMEM270, TMEM35A, TMEM37, TMEM45A, TMEM52, TMEM53, TMEM59L, TMEM63A, TMEM63C, TMEM67, TMEM8B, TMEM91, TMEM97, TMEM9B-AS1, TMOD2, TMPO-AS1, TMPRSS3, TMPRSS5, TMPRSS7, TMSB15B, TMT1B, TNFAIP3, TIPE1, TNFRSF10A-DT, TNFRSF11B, TNFRSF18, TNFRSF19, TNFRSF25, TNFSF15, TNK2, TNNC2, TNNI1, TNNI2, TNNI3, TNPO1-DT, TNRC6A, TNRC6C, TNXB, TOB1, TOGARAM1, TOGARAM2, TOLLIP-DT, TOMM40L, TONSL, TOP3B, TOR2A, TOX2, TP53AIP1, TP73, TPCN2, TPH1, TPH2, TPPP3, TPRG1, TRAF1, IFT54, TRAF5, TRAIP, TRAPPC6A, TRDMT1, TRIM14, TRIM17, TRIM3, TRIM31, TRIM32 (PMID 33660061)
- TRIM45, TRIM47, TRIM55, TRIM68, TRIM7, TRIM73, TRIM74, TRIP13, TRMT10A, TRMT13, TRMT2B, TRMT9B, TRO, TROAP-AS1, TRPC1, TRPM4, TRPM7, TRPS1, TRPV2, TRPV6, TRUB2, TSGA10, TSHR, TSHZ2, TSHZ3, TSLP, TSNARE1, TSNAXIP1, TSPAN11, TSPAN19, TSPAN2, TSPAN6, TSPOAP1, TSPOAP1-AS1, TSPYL5, TTBK2, TTC12, TTC13, TTC14, TTC16, TTC21A, TTC21B, TTC23L, TTC31, TTC34, TTC5, TTC6, TTC7A, TTC7B, TTC8, TTK, TTLL10, TTLL10-AS1, TTLL3, TTLL5, TTLL6, TTLL7, TTLL9, TTPA, TUB, TUBA1A, TUBA1B, LRRC74BNL, TUBA4B, TUBB2A, TUBB2B, TUBG1, TUBG2, TUBGCP6, TUSC1, TVP23C, TXLNB, TXLNGY, TXNDC15, TXNDC16, TXNDC8, TYMP, TYR, UACA, UAP1L1, UBA5, UBAP1L, UBE2C, UBE2T, UBE3D, UBN2, UBXN10, UBXN11, UCKL1, UCN2, UCN3, UCP3, UFC1, UGDH-AS1, UGT8, UICLM, ULK2, ULK4, UMODL1, UMODL1-AS1, UNC5CL, UNC79, UNC80, UNG, USH1C, USH1G, USP13, USP18, USP2, USP28, USP30, USP43, USP49, USP51, UST, UTP20, UVRAG-DT, UVSSA, UXT, VAMP1, VASH1, VASH1-AS1, VASH2, VAV1, VCAM1, VCF2, VEGFC, VEPH1, VGLL3, VIM, VIM-AS1, VIPR2, VMAC, VNN2, VNN3P, VPS33B, VRK1, VSIG8, VWA1, VWA2, VWA3A, VWA3B, VWDE, VWF, VXN, WAKMAR2, WASHC1, WASIR2, WBP1, WDFY3-AS2 (PMID 33660061)
- WDPCP, WDR17, WDR19, WDR24, WDR27, WDR31, WDR38, WDR5B, WDR62, WDR76, WDR77, WDR86-AS1, WDR91, WDR93, WDR97, WEE2, WFDC3, WFDC6, WHRN, WIPF1, WIPF3, WNK2, WNT10A, WNT10B, WNT11, WNT16, WNT3A, WNT4, WNT5B, WNT6, WRAP53, WSB1, WSCD2, WTIP, WWOX, XBP1, XG, XK, XKRX, XPNPEP3, XRCC1, XRCC2, XRCC3, XYLB, XYLT1, YBX2, YJEFN3, YPEL1, YTHDF3-DT, ZBBX, ZBED10P, ZBED5-AS1, ZBTB10, ZBTB12, ZBTB14, ZBTB18, ZBTB25, ZBTB42, ZC2HC1A, ZC2HC1C, ZC3H12B, ZCCHC4, ZDHHC1, ZDHHC11, ZDHHC11B, ZDHHC17, ZDHHC19, ZDHHC2, ZDHHC8, ZEB2, ZFAND4, ZFHX2, ZFHX4, ZFP14, ZFP3, ZFP41, ZFP64, ZFP69, ZFP90, ZFTA, ZGLP1, ZGRF1, ZKSCAN4, ZKSCAN7, ZKSCAN8P1, ZMAT1, ZMYM1, ZMYND10, ZMYND12, ZNF10, ZNF100, ZNF107, ZNF132, ZNF135, ZNF136, ZNF138, ZNF141, ZNF157, ZNF169, ZNF174, ZNF18, ZNF19, ZNF20, ZNF205, ZNF214, ZNF219, ZNF22, ZNF23, ZNF233, ZNF248, ZNF25, ZNF251, ZNF253, ZNF273, ZNF280D, ZNF287, ZNF292, ZNF295-AS1, ZNF296, ZNF30, ZNF320, ZNF331, ZNF333, ZNF334, ZNF337, ZNF337-AS1, ZNF341, ZNF346, ZNF354B, ZNF354C, ZNF362, ZNF367, ZNF37BP, ZNF385B, ZNF385C, ZNF391, ZNF396, ZNF404, ZNF414, ZNF418, ZNF429, ZNF43, ZNF431, ZNF438, ZNF439, ZNF440, ZNF443, ZNF444, ZNF445, ZNF462 (PMID 33660061)
